PKIB (Homo sapiens): relations recorded in Comparative Toxicogenomics Database
This database curates links between chemicals and genes. Its gene-to-gene pairs are inferred by rule, often only because both genes are linked to the same chemical, so the cited papers may not show a direct effect.

PKIB has its expression controlled by ESR1 [PMID 18310284]; ESR2 [PMID 18310284]; NOG [PMID 27188386]; PPARA [PMID 19710929].
PKIB is affected by 17beta-estradiol [PMID 31614463]; 17beta-hydroxy-17-methylestra-4,9,11-trien-3-one [PMID 16751804]; 2,2',4,4',5,5'-hexachlorobiphenyl [PMID 23146750]; 2,2',4,4'-Tetrabromodiphenyl ether [PMID 23146750]; Aflatoxin B2 alpha [PMID 30157460]; Arsenic [PMID 25304211]; Arsenic Trioxide [PMID 20458559]; CGP 52608 [PMID 28238834]; Enterolactone [PMID 19167446]; Indeno[1,2,3-cd]pyrene [PMID 32251684]; N(alpha)-methyl-L-tryptophan [PMID 31054353]; Resveratrol [PMID 19167446]; aflatoxin B1 [PMID 27153756]; benzo[a]pyrene [PMID 27901495]; bisphenol A [PMID 20170705]; calcitriol [PMID 26485663]; coumestrol [PMID 18310284, 19167446]; cyclosporin A [PMID 27989131]; dorsomorphin [PMID 27188386]; doxorubicin [PMID 29803840]; fenofibrate [PMID 25572481]; genistein [PMID 26865667]; methylmercury chloride [PMID 27188386]; ochratoxin A [PMID 30559759]; paracetamol [PMID 21420995, 26690555].
PKIB is affected by pesticide [PMID 30248838]; phenobarbital [PMID 19159669]; picene [PMID 32251684]; pirinixic acid [PMID 19710929]; rotenone [PMID 29955902]; silicon dioxide [PMID 25895662]; sodium arsenite [PMID 28589171]; sunitinib [PMID 31533062]; temozolomide [PMID 31758290]; trichostatin A [PMID 26272509, 27188386]; tris(2-butoxyethyl) phosphate [PMID 29024780]; troglitazone [PMID 25572481]; urethane [PMID 28818685]; valproic acid [PMID 23179753, 24383497, 29154799]; zoledronic acid [PMID 24714768].
PKIB is in a complex with RORA.